Pathway figure: Mitophagy pathways
Paper: Mitochondrial Dysfunction in Cancer. Michelle L. Boland, et al. Front Oncol. 2013;3:292. PMC3844930, Figure 5
Possible Homo sapiens genes, matched automatically to the figure's text: PINK1, RHEB, MFN2, BNIP3, OPA1

Caption: Mitophagy pathways. Turnover of mitochondria at the autophagosome (mitophagy) is required to maintain a healthy pool of mitochondria. Defects in mitophagy result in accumulation of dysfunctional mitochondria. Two major pathways have been identified that regulate targeting of mitochondria to the autophagosome: (A) the Pink1/Parkin pathway in which activation of Pink1 kinase following mitochondrial depolarization leads to phosphorylation of Mitofusin by Pink1, that then acts as a receptor for Parkin. Recruitment of Parkin, a E3 ubiquitin ligase, results in ubiquitination of multiple mitochondrial substrates but how this leads to mitophagy is still a matter for debate, and possible explanations for how Parkin functions are highlighted in the inset box; (B) An alternative pathway involves the activity of BNIP3 and NIX, both of which are hypoxia inducible but also regulated by FoxOs, E2Fs, and p53. BNIP3 and NIX have both been shown to interact directly with processed LC3 through a conserved LIR motif in their amino terminal ends. This interaction has been proposed to explain how BNIP3 and NIX target mitochondria to the autophagosome. Both BNIP3 and NIX are also known to interact with Rheb, and with Bcl-2/Bcl-XL but the significance of these interactions for mitophagy are not clear.
